Koduru2022 - Lactobacillus casei subsp. casei ATCC 393 (BioModels MODEL2210190001): Glycine, serine and threonine metabolism
Organism: Lacticaseibacillus casei
10 reactions and 10 genes.

- H2O + O-Phospho-4-hydroxy-L-threonine -> 4-Hydroxy-L-threonine + Phosphate in the cytoplasm. threonine synthase (EC 4.2.3.1), encoded by COBRAProtein40.
- ATP + L-Homoserine -> ADP + H+ + O-Phospho-L-homoserine in the cytoplasm. homoserine kinase (EC 2.7.1.39), encoded by COBRAProtein352.
- H2O + O-Phospho-L-homoserine -> Phosphate + L-Threonine in the cytoplasm. threonine synthase (EC 4.2.3.1), encoded by COBRAProtein40.
- L-Threonine -> 2-Oxobutanoate + Ammonium in the cytoplasm. L-serine ammonia-lyase (EC 4.3.1.19), encoded by COBRAProtein590.
- L-Threonine <-> Acetaldehyde + Glycine in the cytoplasm. threonine aldolase (EC 4.1.2.5), encoded by COBRAProtein281.
- 3-Phospho-D-glycerate + NAD+ -> 3-Phosphohydroxypyruvate + H+ + NADH in the cytoplasm. phosphoglycerate dehydrogenase (EC 1.1.1.95), encoded by COBRAProtein447 or COBRAProtein446.
- L-Serine -> Ammonium + Pyruvate in the cytoplasm. L-serine deaminase (EC 4.3.1.17), encoded by COBRAProtein525 or COBRAProtein524.
- D-Serine -> Ammonium + Pyruvate in the cytoplasm. D-serine deaminase (EC 4.3.1.18), encoded by COBRAProtein590.
- L-Homoserine -> 2-Oxobutanoate + Ammonium in the cytoplasm. L-homeserine ammonia-lyase (EC 4.4.1.1), encoded by COBRAProtein162.
- S aminomethyldihydrolipoamide + 5,6,7,8-Tetrahydrofolate -> Lipoamide + 5,10-Methylenetetrahydrofolate + Ammonia in the cytoplasm. S aminomethyldihydrolipoylprotein 6S tetrahydrofolate aminomethyltransferase ammonia forming (EC 2.1.2.10), encoded by COBRAProtein278.